Essential genes of parasitic apicomplexa - P. falciparum (part 1 of 2)

Organism: Plasmodium falciparum 3D7
Source: Malaria Parasite Metabolic Pathways (MPMP)

Proteins in the map (part 1 of 2):
- PF3D7_0103400: zinc-carboxypeptidase, putative
- PF3D7_0103900: parasite-infected erythrocyte surface protein
- PF3D7_0106300: calcium-transporting ATPase, ATP6
- PF3D7_0106700: small ribosomal subunit assembling AARP2 protein asparagine and aspartate rich protein 2
- PF3D7_0107200: ccr4 domain-containing protein 3, putative
- PF3D7_0109000: photosensitized INA-labeled protein PHIL1
- PF3D7_0109800: phenylalanyl-tRNA synthetase alpha subunit
- PF3D7_0110600: phosphatidylinositol-4-phosphate 5-kinase
- PF3D7_0202700: octaprenyl pyrophosphate synthase
- PF3D7_0204900: 2-methoxy-6-polyprenyl-1,4-benzoquinol methylase, mitochondrial, putative
- PF3D7_0206000: DNA repair protein RAD2, putative
- PF3D7_0206100: cysteine desulfuration protein SufE
- PF3D7_0206700: adenylosuccinate lyase
- PF3D7_0211700: tyrosine kinase-like protein, putative
- PF3D7_0214100: protein transport protein SEC31
- PF3D7_0214400: protein ltv1, putative
- PF3D7_0215400: conserved Plasmodium protein, unknown function
- PF3D7_0215800: origin recognition complex subunit 5
- PF3D7_0216400: vacuolar protein sorting-associated protein 45, putative
- PF3D7_0217500: Calcium-dependent protein kinases; CDPK1
- PF3D7_0218700: pre-mRNA-processing protein 45, putative
- PF3D7_0219600: replication factor c subunit 1
- PF3D7_0301900: conserved Plasmodium protein, unknown function
- PF3D7_0302900: exportin-1, putative
- PF3D7_0303000: N-ethylmaleimide-sensitive fusion protein
- PF3D7_0303100: CLP1 P-loop domain-containing protein.
- PF3D7_0303300: DNA-directed RNA polymerases I, II, and III subunit RPABC2, putative
- PF3D7_0303500: spindle pole body protein, putative
- PF3D7_0303600: plasmoredoxin
- PF3D7_0303800: IBR domain protein, putative
- PF3D7_0305000: elongation factor Ts
- PF3D7_0305800: P-loop containing nucleoside triphosphate hydrolase, putative
- PF3D7_0306500: Cytochrome c oxidase subunit 6C, putative
- PF3D7_0307300: microtubule-associated protein RP/EB family, putative
- PF3D7_0307900: conserved Plasmodium protein, unknown function
- PF3D7_0308100: zinc finger protein, putative
- PF3D7_0308200: T-complex protein 1 subunit eta
- PF3D7_0308600: pre-mRNA-processing factor 19, putative
- PF3D7_0308700: conserved Plasmodium protein, unknown function
- PF3D7_0309700: SECIS-binding protein 2, putative
- PF3D7_0309800: YTH domain-containing protein 2, putative
- PF3D7_0310300: phosphoglycerate mutase, putative
- PF3D7_0312100: E3 ubiquitin-protein ligase, putative
- PF3D7_0313100: ubiquitin-protein ligase, putative
- PF3D7_0313700: conserved Plasmodium protein, unknown function
- PF3D7_0316100: ribosomal protein l27, mitochondrial, putative
- PF3D7_0316500: kinetochore protein NUF2, putative
- PF3D7_0316900: E3 ubiquitin-protein ligase, putative
- PF3D7_0317000: proteasome subunit alpha type-3, putative
- PF3D7_0318900: conserved protein, unknown function
- PF3D7_0319000: p4-type atpase atp7, putative
- PF3D7_0320100: protein transport protein SEC22
- PF3D7_0320500: nicotinamidase, putative
- PF3D7_0320800: ATP-dependent RNA helicase DDX6
- PF3D7_0321200: UDP-N-acetylglucosamine--dolichyl-phosphate n-acetylglucosaminephosphotransferase, putative
- PF3D7_0322300: diacylglycerol O-acyltransferase
- PF3D7_0403700: pre-mRNA-splicing factor CLF1, putative
- PF3D7_0406000: conserved Plasmodium protein, unknown function
- PF3D7_0407900: AAA family ATPase, putative
- PF3D7_0408900: tRNA N6-adenosine threonylcarbamoyltransferase
- PF3D7_0409400: chaperone protein dnaj; heat shock protein 40
- PF3D7_0409500: conserved Plasmodium protein, unknown function
- PF3D7_0409700: peptide chain release factor 2, putative
- PF3D7_0410400: exosome complex component RRP4, putative
- PF3D7_0411200: pp-loop family protein, putative
- PF3D7_0412100: ribosomal protein s12, mitochondrial, mtrps12
- PF3D7_0414500: RNA-binding protein, putative
- PF3D7_0415300: cdc2-related protein kinase 3
- PF3D7_0416700: CDGSH iron-sulfur domain-containing protein, putative
- PF3D7_0417500: memo-like protein
- PF3D7_0420100: serine/threonine protein kinase RIO2
- PF3D7_0420400: ribosome-recycling factor
- PF3D7_0422800: serpentine receptor 12, putative
- PF3D7_0504000: cation transporting P-ATPase, ATPase3
- PF3D7_0504400: ATP-dependent helicase, putative
- PF3D7_0504500: molo1 domain-containing protein, putative
- PF3D7_0505100: trafficking protein particle complex subunit 8, putative
- PF3D7_0506800: transcription factor 25, putative
- PF3D7_0507700: nuclear protein localization protein 4, putative
- PF3D7_0508400: conserved protein, unknown function
- PF3D7_0508700: pre-mRNA-processing ATP-dependent RNA helicase PRP5, putative
- PF3D7_0509800: phosphatidylinositol 4-kinase beta
- PF3D7_0510300: stripes inner membrane complex protein, putative
- PF3D7_0511500: RNA pseudouridylate synthase, putative
- PF3D7_0513000: conserved Plasmodium protein, unknown function
- PF3D7_0513200: cpsf domain-containing protein, putative
- PF3D7_0513400: GTP-binding protein yiha1, yiha1
- PF3D7_0513800: ras-related protein Rab-1A
- PF3D7_0514000: tubulin--tyrosine ligase, putative
- PF3D7_0515300: phosphatidylinositol 3-kinase
- PF3D7_0515600: gamete egress protein gep
- PF3D7_0516800: AP2 domain transcription factor AP2-O2, putative
- PF3D7_0517200: conserved Plasmodium protein, unknown function
- PF3D7_0517400: FACT complex subunit SPT16, putative
- PF3D7_0517500: UTP--glucose-1-phosphate uridylyltransferase, putative
- PF3D7_0517900: zinc finger protein, putative
- PF3D7_0518000: NOSIP domain-containing protein, putative
- PF3D7_0518300: proteasome subunit beta type-1, putative
- PF3D7_0518400: cyclin
- PF3D7_0520100: protein phosphatase PPM9, putative
- PF3D7_0521800: afg1-like atpase, putative
- PF3D7_0522600: magnesium transporter NIPA, putative
- PF3D7_0523500: dynein light chain Tctex-type, putative
- PF3D7_0524900: S-adenosyl-l-methionine-dependent trna 4-demethylwyosine synthase, putative
- PF3D7_0526200: ADP-ribosylation factor GTPase-activating protein 2
- PF3D7_0527200: ubiquitin carboxyl-terminal hydrolase 14
- PF3D7_0527300: methionine aminopeptidase 1a, putative
- PF3D7_0602000: zinc finger protein, putative
- PF3D7_0602400: elongation factor G
- PF3D7_0602800: jmjc domain-containing protein 2, putative
- PF3D7_0603200: mitochondrial chaperone BCS1, putative
- PF3D7_0603400: trophozoite exported protein 1
- PF3D7_0603600: at-rich interactive domain-containing protein, putative
- PF3D7_0603800: NdP2 protein, putative
- PF3D7_0605900: elongation of fatty acids protein, putative
- PF3D7_0606500: polypyrimidine tract binding protein, putative
- PF3D7_0606700: coatomer alpha subunit, putative
- PF3D7_0607100: MYND finger protein, putative
- PF3D7_0607200: RING zinc finger protein, putative
- PF3D7_0607600: spindle assembly abnormal protein 6, putative
- PF3D7_0608800: ornithine aminotransferase
- PF3D7_0612900: nucleolar GTP-binding protein 1, putative
- PF3D7_0615200: conserved Plasmodium protein, unknown function
- PF3D7_0616200: kinetochore protein NDC80, putative
- PF3D7_0617200: bfr1 domain-containing protein, putative
- PF3D7_0618900: phosphatidylinositol N-acetylglucosaminyltransferase subunit GPI1
- PF3D7_0619000: fpl domain-containing protein, putative
- PF3D7_0621200: pyridoxine biosynthesis protein PDX1
- PF3D7_0621400: Pf77 protein inner membrane complex protein 1j, putative
- PF3D7_0622200: tRNA-2-methylthio-n(6)-dimethylallyladenosine synthase
- PF3D7_0622300: vacuolar transporter chaperone, putative
- PF3D7_0622500: RNA methyltransferase, putative
- PF3D7_0623700: ATP-dependent RNA helicase suv3, putative
- PF3D7_0624700: N-acetylglucosaminylphosphatidylinositol deacetylase, putative
- PF3D7_0625600: poly(A) polymerase PAP, putative
- PF3D7_0626300: 3-oxoacyl-acyl-carrier protein synthase I/II
- PF3D7_0626800: pyruvate kinase
- PF3D7_0627500: protein DJ-1
- PF3D7_0627800: acetyl-CoA synthetase
- PF3D7_0628000: 6-pyruvoyltetrahydropterin synthase
- PF3D7_0630100: alpha/beta hydrolase, putative
- PF3D7_0630500: ribosome biogenesis protein YTM1, putative
- PF3D7_0630900: ATP-dependent RNA helicase HAS1
- PF3D7_0705000: mrna cap guanine-n7 methyltransferase, putative
- PF3D7_0705400: DNA replication licensing factor MCM7
- PF3D7_0708000: cytoskeleton associated protein, putative
- PF3D7_0708300: EKC/KEOPS complex subunit BUD32
- PF3D7_0709000: chloroquine resistance transporter
- PF3D7_0709600: ribonucleases P/MRP protein subunit POP1, putative
- PF3D7_0710900: 50S ribosomal protein L1, mitochondrial, putative
- PF3D7_0713600: ribosomal protein S5, mitochondrial, putative
- PF3D7_0714500: transcription elongation factor s-II, putative
- PF3D7_0715300: calcium/calmodulin-dependent protein kinase, putative
- PF3D7_0715600: GTP-binding translation elongation factor tu family protein, putative
- PF3D7_0715900: zinc transporter, putative
- PF3D7_0716800: eukaryotic translation initiation factor 3 subunit I, putative
- PF3D7_0716900: drug/metabolite transporter dmt2
- PF3D7_0717400: queuine tRNA-ribosyltransferase, putative
- PF3D7_0719200: NIMA related kinase 4
- PF3D7_0719800: conserved Plasmodium protein, unknown function
- PF3D7_0720000: exosome complex component CSL4, putative
- PF3D7_0721200: conserved Plasmodium protein, unknown function
- PF3D7_0721600: 40S ribosomal protein S5, putative
- PF3D7_0722100: protein pelota homolog, putative
- PF3D7_0723200: conserved Plasmodium protein, unknown function
- PF3D7_0725300: conserved Plasmodium protein, unknown function
- PF3D7_0726300: DNA mismatch repair protein PMS1, putative
- PF3D7_0726600: conserved Plasmodium protein, unknown function
- PF3D7_0727000: vacuolar protein sorting-associated protein 53, putative
- PF3D7_0727200: cysteine desulfurase ISCS
- PF3D7_0727800: cation transporting ATPase, putative
- PF3D7_0728800: conserved Plasmodium protein, unknown function
- PF3D7_0729400: ribosome biogenesis protein BRX1 homolog, putative
- PF3D7_0729500: n6-adenosine-methyltransferase mt-a70; METTL3
- PF3D7_0802000: glutamate dehydrogenase, putative
- PF3D7_0802400: cyclin-like protein, putative
- PF3D7_0802800: serine/threonine protein phosphatase 2B catalytic subunit A
- PF3D7_0804900: GTPase-activating protein, putative
- PF3D7_0807000: YEATS domain-containing protein, putative
- PF3D7_0810300: protein phosphatase PPM5, putative
- PF3D7_0810500: protein phosphatase PPM7, putative
- PF3D7_0810800: hydroxymethyldihydropterin pyrophosphokinase-dihydropteroate synthase
- PF3D7_0811200: ER membrane protein complex subunit 1, putative
- PF3D7_0812200: trypsin-like serine protease, putative
- PF3D7_0812400: karyopherin alpha
- PF3D7_0813400: conserved Plasmodium protein, unknown function
- PF3D7_0813800: GDP-mannose 4,6-dehydratase
- PF3D7_0815200: importin beta, putative
- PF3D7_0815800: vacuolar protein sorting-associated protein 9, putative
- PF3D7_0815900: dihydrolipoyl dehydrogenase, apicoplast
- PF3D7_0816000: ribosome assembly protein RRB1, putative
- PF3D7_0816100: phosphopantothenoylcysteine decarboxylase, putative
- PF3D7_0816400: EF-hand calcium-binding domain-containing protein
- PF3D7_0817700: rhoptry neck protein 5
- PF3D7_0818000: U4/U6.U5 small nuclear ribonucleoprotein, putative
- PF3D7_0818600: BEM46-like protein, putative
- PF3D7_0819500: conserved protein, unknown function
- PF3D7_0819600: Ubiquitin-like domain
- PF3D7_0820000: helicase SRCAP, putative Snf2-related CBP activator, putative
- PF3D7_0820700: 2-oxoglutarate dehydrogenase E1 component
- PF3D7_0822200: phosphorylated ctd interacting factor 1 ww domain-containing protein, putative
- PF3D7_0822500: leucine-rich repeat protein dynein light chain 1
- PF3D7_0822600: protein transport protein SEC23
- PF3D7_0824200: conserved Plasmodium protein, unknown function
- PF3D7_0824600: Fe-S cluster assembly protein DRE2, putative
- PF3D7_0825700: crystalloid-specific ph domain-containing protein, putative
- PF3D7_0826000: conserved Plasmodium protein, unknown function
- PF3D7_0827500: ribosomal protein l21, apicoplast, putative
- PF3D7_0827800: SET domain protein, putative
- PF3D7_0827900: protein disulfide isomerase
- PF3D7_0828400: mitochondrial inner membrane protein OXA1, putative
- PF3D7_0828600: folate transporter 1 FT1
- PF3D7_0829200: prohibitin, putative
- PF3D7_0903300: conserved Plasmodium membrane protein, unknown function
- PF3D7_0903600: conserved Plasmodium protein, unknown function
- PF3D7_0904100: AP-4 complex subunit epsilon, putative
- PF3D7_0904300: conserved protein, unknown function
- PF3D7_0905700: autophagy-related protein 3, putative
- PF3D7_0907900: peptide deformylase
- PF3D7_0909700: FHA domain protein, putative
- PF3D7_0910000: histone-lysine n-methyltransferase set4
- PF3D7_0910100: exportin-T
- PF3D7_0910700: actin-like protein, putative
- PF3D7_0910900: DNA primase large subunit, putative
- PF3D7_0913700: conserved protein, unknown function
- PF3D7_0914300: met-10+ like protein, putative
- PF3D7_0915400: ATP-dependent 6-phosphofructokinase
- PF3D7_0915800: glycolipid transfer protein, putative
- PF3D7_0916000: major facilitator superfamily domain-containing protein, MFS2
- PF3D7_0916600: methyltransferase, putative
- PF3D7_0917000: condensin complex subunit 3, putative? cnd3
- PF3D7_0917600: pre-mRNA-splicing factor ATP-dependent RNA helicase PRP43, putative
- PF3D7_0917700: GPN-loop GTPase, putative
- PF3D7_0919100: DnaJ protein, putative
- PF3D7_0919300: thioredoxin-like protein 1, putative
- PF3D7_0920000: elongation of fatty acids protein, putative
- PF3D7_0920200: CS domain protein, putative
- PF3D7_0920800: inosine-5'-monophosphate dehydrogenase
- PF3D7_0920900: U4/U6 snRNA-associated-splicing factor, putative
- PF3D7_0922500: phosphoglycerate kinase
- PF3D7_0922600: glutamine synthetase, putative
- PF3D7_0922700: pre-mRNA-splicing factor 18, putative
- PF3D7_0923200: nitric oxide synthase, putative
- PF3D7_0923700: cfap298 domain-containing protein, putative
- PF3D7_0924300: thiamine pyrophosphokinase
- PF3D7_0924500: conserved Plasmodium membrane protein, unknown function
- PF3D7_0925400: protein phosphatase-beta
- PF3D7_0925600: zinc binding protein (Yippee), putative
- PF3D7_0925700: histone deacetylase 1
- PF3D7_0926300: protein kinase, putative
- PF3D7_0927700: serine/threonine protein phosphatase 4, putative
- PF3D7_0927900: phosphatidylserine decarboxylase
- PF3D7_0928400: conserved Plasmodium membrane protein, unknown function
- PF3D7_0929600: G2 protein, putative
- PF3D7_0930400: zinc finger protein, putative
- PF3D7_0930900: NifU-like protein, putative
- PF3D7_0931600
- PF3D7_0931700: PIH1 domain-containing protein, putative
- PF3D7_0933800: tubulin delta chain, putative
- PF3D7_0934500: V-type proton ATPase subunit E, putative
- PF3D7_0934700: UBX domain, putative
- PF3D7_1002500: conserved Plasmodium protein, unknown function
- PF3D7_1004200: WD repeat-containing protein, putative
- PF3D7_1005500: regulator of nonsense transcripts 1, putative
- PF3D7_1005600: DnaJ protein, putative
- PF3D7_1005900: conserved Plasmodium protein, unknown function
- PF3D7_1006000: IMP1-like protein, putative
- PF3D7_1007200: rho GTPase-activating protein, putative
- PF3D7_1007900: eukaryotic translation initiation factor 3 subunit d, putative
- PF3D7_1008900: adenylate kinase
- PF3D7_1009200: ribonuclease, putative
- PF3D7_1009700: tubulin--tyrosine ligase, putative
- PF3D7_1011300: protein ARV1, putative
- PF3D7_1011400: proteasome subunit beta type-5
- PF3D7_1011800: PRE-binding protein
- PF3D7_1012000: ring zinc finger protein, putative
- PF3D7_1012100: conserved Plasmodium protein, unknown function
- PF3D7_1012500: phosphoglucomutase, putative
- PF3D7_1012900: autophagy-related protein 18
- PF3D7_1014000: GDP-L-fucose synthase
- PF3D7_1014200: male gamete fusion factor HAP2, putative
- PF3D7_1014400: MO15-related protein kinase
- PF3D7_1014600: transcriptional coactivator ADA2
- PF3D7_1015000: FAD synthetase, putative
- PF3D7_1015300: methionine aminopeptidase 1b, putative
- PF3D7_1015600: heat shock protein 60
- PF3D7_1017000: DNA polymerase delta catalytic subunit
- PF3D7_1017400: phosphomannomutase
- PF3D7_1017900: 26S proteasome regulatory subunit p55, putative
- PF3D7_1018600: trna wybutosine-synthesizing protein, putative
- PF3D7_1018800: conserved protein, unknown function
- PF3D7_1019500: tmem94 domain-containing protein, putative
- PF3D7_1019600: conserved Plasmodium protein, unknown function
- PF3D7_1020800: dihydrolipoamide acyltransferase component E2
- PF3D7_1021000: conserved Plasmodium protein, unknown function
- PF3D7_1021900: PHAX domain-containing protein
- PF3D7_1022100: methyltransferase, putative
- PF3D7_1022800: 4-hydroxy-3-methylbut-2-en-1-yl diphosphate synthase (ferredoxin), putative
- PF3D7_1026200: conserved Plasmodium protein, unknown function
- PF3D7_1027100: U3 small nucleolar ribonucleoprotein protein MPP10, putative
- PF3D7_1028100: protoporphyrinogen oxidase
- PF3D7_1029600: adenosine deaminase
- PF3D7_1030100: pre-mRNA-splicing factor ATP-dependent RNA helicase PRP22, putative
- PF3D7_1030400: conserved Plasmodium protein, unknown function
- PF3D7_1031200: MORN repeat-containing protein 1
- PF3D7_1031800: conserved Plasmodium protein, unknown function
- PF3D7_1032300: conserved Plasmodium protein, unknown function
- PF3D7_1032800: centrosomal protein CEP110, putative
- PF3D7_1033000: heptatricopeptide repeat-containing protein hpr1, putative
- PF3D7_1033800: plasmepsin VII
- PF3D7_1035000: U2 snRNA/tRNA pseudouridine synthase, putative
- PF3D7_1036700: phosducin-like protein 2, putative
- PF3D7_1037100: pyruvate kinase 2, pyrkii
- PF3D7_1103400: sulfur cluster assembly protein SufD
- PF3D7_1103700: casein kinase II beta chain
- PF3D7_1104000: phenylalanine--tRNA ligase beta subunit
- PF3D7_1104200: chromatin remodeling protein
- PF3D7_1104800: metabolite/drug transporter, putative
- PF3D7_1106100: ribosomal protein s15, apicoplast, putative
- PF3D7_1107800: AP2 domain transcription factor, putative
- PF3D7_1108700: heat shock protein 40, type ii
- PF3D7_1110200: pre-mRNA-processing factor 6, putative
- PF3D7_1110500: vacuolar protein sorting-associated protein 35, putative
- PF3D7_1110600: ribosomal protein L11, mitochondrial, putative
- PF3D7_1113300: UDP-galactose transporter, putative, UGT
- PF3D7_1113700: glyoxalase I
- PF3D7_1113900: mitogen-activated protein kinase 2
- PF3D7_1114100: rhomboid protease ROM1
- PF3D7_1114400: rap protein, putative
- PF3D7_1114900: filamin domain-containing protein, putative
- PF3D7_1115100: conserved Plasmodium protein, unknown function
- PF3D7_1115900: palmitoyltransferase DHHC9
- PF3D7_1116400: guanine nucleotide-exchange factor SEC12
- PF3D7_1116600: dolichyl-diphosphooligosaccharide--protein glycosyltransferase subunit STT3, putative
- PF3D7_1118300: insulinase, putative
- PF3D7_1118500: nucleolar protein 56, putative

Category: Genetic Information Processing > Translation
